Reaction: Periplasmic lipopolysaccharide group O:1 3 19 with a short O antigen polysaccharide (MNXM1092094) [side 1] = Periplasmic lipopolysaccharide group O:1 3 19 with a short O antigen polysaccharide (MNXM1092094) [side 2]
Mass and charge balanced. Transport between compartments.
Compounds:
- Periplasmic lipopolysaccharide group O:1 3 19 with a short O antigen polysaccharide (MNXM1092094; biggM:LPS1_3_19_ST)

The same reaction in each source database:
- BiGG: Periplasmic lipopolysaccharide group O:1 3 19 with a short O antigen polysaccharide [model boundary] = Periplasmic lipopolysaccharide group O:1 3 19 with a short O antigen polysaccharide [extracellular]
- BiGG: Periplasmic lipopolysaccharide group O:1 3 19 with a short O antigen polysaccharide [extracellular] = Periplasmic lipopolysaccharide group O:1 3 19 with a short O antigen polysaccharide [periplasm]

Names: Lipopolysaccharide with a short O-antigenconsisting of 15 repeat unitsgroup O:1 3 19 export; Lipopolysaccharide with a short O-antigen consisting of 15 repeat units group O:1 3 19 lpt translocase via ATP binding cassette

Source identifiers: BiGG EX_LPS1_3_19_ST_e, BiGG LPS1_3_19TST
MetaNetX MNXR156480
